Organism: Paecilomyces variotii CBS 101075
Core enzymes: NR-PKS, HR-PKS

Genes, in cluster order
- vdtB (C8Q69DRAFT_480050; RWQ92167.1): laccase VdtB
- vdtC (C8Q69DRAFT_488617; RWQ92168.1): methyltransferase VdtC
- vdtD (C8Q69DRAFT_510289; RWQ92169.1): hydrolase-like dirigent protein VdtD
- vdtE (C8Q69DRAFT_480056; RWQ92170.1): FAD-dependent monooxygenase VdtE
- vdtF (C8Q69DRAFT_480057; RWQ92171.1): short-chain dehydrogenase/reductase VdtF
- vdtG (C8Q69DRAFT_488624; RWQ92172.1): major facilitator superfamily transporter VdtG
- vdrR (C8Q69DRAFT_105452; RWQ92173.1): transcription factor VdtR
- vdtX (C8Q69DRAFT_515060; RWQ92174.1): polyketide synthase VdtX
- vdtA (C8Q69DRAFT_480069; RWQ92175.1): polyketide synthase VdtA

References: PMID 31304040, doi:10.1186/s40694-019-0072-y

The cluster makes viriditoxin (FunBGCs FBGC00235).